Reaction: aldehydo-D-glucose (MNXM1364062) [side 1] + Na(+) (MNXM27) [side 1] = aldehydo-D-glucose (MNXM1364062) [side 2] + Na(+) (MNXM27) [side 2]
Mass and charge balanced. Transport between compartments.
Compounds:
- aldehydo-D-glucose (MNXM1364062; chebi:42758), C6H12O6, charge 0, SMILES O=C[C@H](O)[C@@H](O)[C@H](O)[C@H](O)CO
- Na(+) (MNXM27; chebi:29101), Na, charge 1, SMILES [Na+]

The same reaction in each source database:
- MetaCyc: D-glucose [outside] + Na+ [outside] => D-glucose [inside] + Na+ [inside]
- SABIO-RK: Na+ [inside] + Glucose [inside] <=> Na+ [outside] + Glucose [outside]

Names: D-glucose:sodium cotransport; 14725

Source identifiers: MetaCyc RXN-22596, SABIO-RK 14725#1
MetaNetX MNXR195438
